A KEGG ortholog group

[Reactions catalysed]
6,8a-Seco-6,8a-deoxy-5-oxoavermectin ''2a'' aglycone + NADPH + Oxygen <=> 5-Oxoavermectin ''2a'' aglycone + NADP+ + H2O (R06465)
6,8a-Seco-6,8a-deoxy-5-oxoavermectin ''1a'' aglycone + NADPH + Oxygen <=> 5-Oxoavermectin ''1a'' aglycone + NADP+ + H2O (R06467)
6,8a-Seco-6,8a-deoxy-5-oxoavermectin ''2b'' aglycone + NADPH + Oxygen <=> 5-Oxoavermectin ''2b'' aglycone + NADP+ + H2O (R06468)
6,8a-Seco-6,8a-deoxy-5-oxoavermectin ''1b'' aglycone + NADPH + Oxygen <=> 5-Oxoavermectin ''1b'' aglycone + NADP+ + H2O (R06470)

[Pathways]
Biosynthesis of 12-, 14- and 16-membered macrolides (map00522)
Type I polyketide structures (map01052)
Metabolic pathways (map01100)
Biosynthesis of secondary metabolites (map01110)

[Modules]
Avermectin biosynthesis, 2-methylbutanoyl-CoA/isobutyryl-CoA => 6,8a-Seco-6,8a-deoxy-5-oxoavermectin 1a/1b aglycone => avermectin A1a/B1a/A1b/B1b (M00777)

[Functional classification]
KEGG Orthology (KO) > Brite Hierarchies > Protein families: metabolism > Polyketide biosynthesis proteins
KEGG Orthology (KO) > Brite Hierarchies > Protein families: metabolism > Cytochrome P450
Polyketide biosynthesis proteins > Polyketide tailoring proteins > Oxygenase
Cytochrome P450 > Cytochrome P450, bacteria type > CYP171 family

This ortholog is cytochrome P450 hydroxylase.
KEGG ortholog K14372
Symbol: aveE, CYP171A
EC: 1.14.-.-

[Cross-references]
COG: COG2124

[References]
Ikeda H and Omura S. Avermectin Biosynthesis. Chem Rev 97:2591-2610 (1997) doi:10.1021/cr960023p
Ikeda H et al. Organization of the biosynthetic gene cluster for the polyketide anthelmintic macrolide avermectin in Streptomyces avermitilis. Proc Natl Acad Sci U S A 96:9509-14 (1999) doi:10.1073/pnas.96.17.9509
